Data on one enzyme class from the literature (BRENDA) (part 1 of 11)
Reaction: endopeptidase activity. Activates progelatinase A by cleavage of the propeptide at Asn37-/-Leu. Other bonds hydrolysed include Gly35-/-Ile in the propeptide of collagenase 3, and Asn341-/-Phe, Asp441-/-Leu and Gln354-/-Thr in the aggrecan interglobular domain

Enzyme: EC 3.4.24.80: membrane-type matrix metalloproteinase-1.
Class: Hydrolases > Acting on peptide bonds (peptidases) > Metalloendopeptidases
Synonyms: ectMMP-14, gelatinase A, interstitial MT1-MMP, matrix metalloprotease 14, matrix metalloproteinase 14, matrix metalloproteinase MT 1, matrix metalloproteinase MT-MMP-1, matrix metalloproteinase MT1-MMP, matrix metalloproteinase-14, membrane type 1 matrix metalloproteinase, membrane type 1 MMP, membrane type 1-matrix metalloproteinase, membrane type 1-MMP, membrane type matrix metalloproteinase, membrane type MMP-1, membrane type MT1-MMP, membrane type-1 matrix metalloprotease, membrane type-1 matrix metalloprotease 1, membrane type-1 matrix metalloproteinase, membrane type-I matrix metalloproteinase, membrane type-I MMP, membrane-type 1 matrix metalloproteinase, membrane-type 1 matrix metalloproteinase 1, membrane-type 1 MMP, membrane-type 1-matrix metalloproteinase, membrane-type I matrix metalloproteinase, membrane-type matrix metalloproteinase MT1-MMP, membrane-type matrix metalloproteinase-1, membrane-type metalloproteinase MT1-MMP, membrane-type MMP, MMP-14, MMP-2, MMP-8, MMP14, More, MT-MMP-1, MT-MMP1, MT1-MMP, MT1-MMP/MMP-14, MT1-MPP, MTI-MMP, proteinase, matrix metallo-
Protein:
- Homo sapiens, Mus musculus, Rattus norvegicus, Bos taurus, Sus scrofa, Danio rerio, Macaca fascicularis [Fernandez-Catalan 1998, Li 1998, Seiki 2003, Shofuda 2001, Lee 2003, Dong 2005, Hurst 2004, Toth 2005, Hurst 2005, Minond 2004, Takino 2004, Nisato 2005, Deschamps 2005, Rozanov 2005, Sounni 2004, Cao 2004, Munshi 2004, Tam 2004, Savinov 2005, Mazzone 2004, Hwang 2006, Manase 2006, Bai 2005, Deschamps 2008, Atkinson 2007]
- further papers [Wu 2007, Lee 2007, Kudo 2007, Arroyo 2007, Alvarado 2008, Coyle 2008, Itoh 2006a, Egawa 2006, Sithu 2007, Basile 2007, Currie 2007, Cao 2008, Gioia 2007, Lee 2006, Itoh 2006b, Langlois 2007, Ip 2007, Barbolina 2008, Barbolina 2007, Prinzen 2009, Devy 2009, Park 2008, Kolodziej 2010, Sato 2010, Feng 2010]
- further papers [Sounni 2010, Laudanski 2010, Niiya 2009, Liu 2010, Kaner 2009, Chiu 2009, Cuadrado 2009, Crispi 2009, Itoh 2001, Gioia 2010, Hawinkels 2010, Koshikawa 2010, Koshikawa 2011, Shields 2011, Eisenach 2012, Nguyen 2011, Cork 2012]
- 1- to 3-day old Sprague-Dawley rat pups; Rattus norvegicus [Schram 2008]
- B6 mice; Mus musculus [Gawden-Bone 2010]
- Black Swiss mice; Mus musculus [Zhang 2006]
- MDCK cells; no activity in Canis familiaris [Fan 2016]
- rabbit; Oryctolagus cuniculus [Sato 1999]
- wild-type C57BL/6 and mutant Cola1(I)r/r mice; Mus musculus [Sounni 2010]
- MMP14 (P50281); Homo sapiens [Buttner 1998, Annabi 2001, Bini 1999, Butler 1998, Endo 2003, Galvez 2001, Jiang 2001, Koo 2002, Lohi 1996, Luo 2001, Pei 1996, Roderfeld 2000, Rozanov 2001, Rozanov 2002, Sato 1999, Seiki 2003, Shofuda 2001, Toth 2002, Uekita 2001, Will 1996, Wu 2004, Ogata 2014, Yang 2013, Domoto 2012, Guo 2012]
- MMP14 (P50281); further papers [Woskowicz 2013, Birukawa 2014, Ma 2014, Tassone 2015, Sathyamoorthy 2015, Assent 2015, Li 2019, Cuffaro 2019, Decaneto 2015, Pahwa 2019, de Vos 2018, Majali-Martinez 2017, Fan 2016, Majkowska 2017, Butler 2017, Decaneto 2017, Cerofolini 2016, Naseh 2016]
- MMP14 (P50281) (cDNA fragment coding for peptide Ala21-Ser538 of the full-length MT1-MMP); Homo sapiens [Rozanov 2003]
- Mmp14 (P53690); Mus musculus [Gaublomme 2014, Feinberg 2016, Overland 2015, Sakr 2018, Ikonomidis 2017]
- Mmp14 (Q10739); Rattus norvegicus, Rattus norvegicus Sprague-Dawley [Nishihara 2015, Overland 2015]
- mmp14.L (Q5USC3); Xenopus laevis [Hasebe 2006]
- mmp14b (Q7T2J1), mmp14a (Q7T2J2); Danio rerio [de Vos 2018]

References:
[Buttner 1998] Buttner, F.H.; Hughes, C.E.; Margerie, D.; Lichte, A.; Tschesche, H.; Caterson, B.; Bartnik, E. Membrane type 1 matrix metalloproteinase (MT1-MMP) cleaves the recombinant aggrecan susbtrate rAgg1murt at the æaggrecanase' and the MMP sites. Characterization of MT1-MMP catabolic activities on the interglobular domain of aggrecan (1998), Biochem. J., 333, 159-165.
[Fernandez-Catalan 1998] Fernandez-Catalan, C.; Bode, W.; Huber, R.; Turk, D.; Calvete, J.J.; Lichte, A.; Tchesche, H.; Maskos, K. Crystal structure of the complex formed by the membrane type 1-matrix metalloproteinase with the tissue inhibitor of metalloproteinases-2, the soluble progelatinase A receptor (1998), EMBO J., 17, 5238-5248.
[Li 1998] Li, H.; Bauzon, D.E.; Xu, X.; Tschesche, H.; Cao, J.; Sang, Q.A. Immunological characterization of cell-surface and soluble forms of membrane type 1 matrix metalloproteinase in human breast cancer cells and in fibroblasts (1998), Mol. Carcinog., 22, 84-94.
[Annabi 2001] Annabi, B.; Lachambre, M.P.; Bousquet-Gagnon, N.; Page, M.; Gingras, D.; Beliveau, R. Localization of membrane-type 1 matrix metalloproteinase in caveolae membrane domains (2001), Biochem. J., 353, 547-553.
[Bini 1999] Bini, A.; Wu, D.; Schnuer, J.; Kudryk, B.J. Characterization of stromelysin 1 (MMP-3), matrilysin (MMP-7), and membrane type 1 matrix metalloproteinase (MT1-MMP) derived fibrin(ogen) fragments D-dimer and D-like monomer: NH2-terminal sequences of late-stage digest fragments (1999), Biochemistry, 38, 13928-13936.
[Butler 1998] Butler, G.; Butler, M.J.; Atkinson, S.J.; Will, H.; Tamura, T.; van Westrum Steven, S.; Crabbe, T.; Clements, J.; d'Ortho, M.P.; Murphy, G. The TIMP2 membrane type 1 metalloproteinase "receptor" regulates the concentration and efficient activation of progelatinase A. A kinetic study (1998), J. Biol. Chem., 273, 871-880.
[Endo 2003] Endo, K.; Takino, T.; Miyamori, H.; Kinsen, H.; Yoshizaki, T.; Furukawa, M.; Sato, H. Cleavage of syndecan-1 by membrane-type matrix metalloproteinase-1 stimulates cell migration (2003), J. Biol. Chem., 278, 40764-40770.
[Galvez 2001] Galvez, B.G.; Matias-Roman, S.; Albar, J.P.; Sanchez-Madrid, F.; Arroyo, A.G. Membrane type 1-matrix metalloproteinase is activated during migration of human endothelial cells and modulates endothelial motility and matrix remodeling (2001), J. Biol. Chem., 276, 37491-37500.
[Jiang 2001] Jiang, A.; Lehti, K.; Wang, X.; Weiss, S.J.; Keski-Oja, J.; Pei, D. Regulation of membrane-type matrix metalloproteinase 1 activity by dynamin-mediated endocytosis (2001), Proc. Natl. Acad. Sci. USA, 98, 13693-13698.
[Koo 2002] Koo, H.M.; Kim, J.H.; Hwang, I.K.; Lee, S.J.; Kim, T.H.; Rhee, K.H.; Lee, S.T. Refolding of the catalytic and hinge domains of human MT1-MMP expressed in Escherichia coli and its characterization (2002), Mol. Cell, 13, 118-124.
[Lohi 1996] Lohi, J.; Lehti, K.; Westermarck, J.; Kahari, V.M.; Keski-Oja, J. Regulation of membrane-type matrix metalloproteinase-1 expression by growth factors and phorbol 12-myristate 13-acetate (1996), Eur. J. Biochem., 239, 239-247.
[Luo 2001] Luo, X.H.; Liao, E.Y. Progesterone differentially regulates the membrane-type matrix metalloproteinase-1 (MT1 -MMP) compartment of proMMP-2 activation in MG-63 cells (2001), Horm. Metab. Res., 33, 383-388.
[Pei 1996] Pei, D.; Weiss, S.J. Transmembrane-deletion mutants of the membrane-type matrix metalloproteinase-1 process progelatinase A and express intrinsic matrix-degrading activity (1996), J. Biol. Chem., 271, 9135-9140.
[Roderfeld 2000] Roderfeld, M.; Buttner, F.H.; Bartnik, E.; Tschesche, H. Expression of human membrane type 1 matrix metalloproteinase in Pichia pastoris (2000), Protein Expr. Purif., 19, 369-374.
[Rozanov 2001] Rozanov, D.V.; Deryugina, E.I.; Ratnikov, B.I.; Monosov, E.Z.; Marchenko, G.N.; Quigley, J.P.; Strongin, A.Y. Mutation analysis of membrane type-1 matrix metalloproteinase (MT1-MMP). The role of the cytoplasmic tail Cys574, the active site Glu240, and furin cleavage motifs in oligomerization, processing, and self-proteolysis of MT1-MMP expressed in breast carcinoma cells (2001), J. Biol. Chem., 276, 25705-25714.
[Rozanov 2002] Rozanov, D.V.; Ghebrehiwet, B.; Postnova, T.I.; Eichinger, A.; Deryugina, E.I.; Strongin, A.Y. The hemopexin-like C-terminal domain of membrane type 1 matrix metalloproteinase regulates proteolysis of a multifunctional protein, gC1qR (2002), J. Biol. Chem., 277, 9318-9325.
[Sato 1999] Sato, T.; Kondo, T.; Seiki, M.; Ito, A. Cell type-specific involvement of furin in membrane type 1 matrix metalloproteinase-mediated progelatinase A activation (1999), Ann. N. Y. Acad. Sci., 878, 713-715.
[Seiki 2003] Seiki, M. Membrane-type 1 matrix metalloproteinase: a key enzyme for tumor invasion (2003), Cancer Lett., 194, 1-11.
[Shofuda 2001] Shofuda, K.I.; Hasenstab, D.; Kenagy, R.D.; Shofuda, T.; Li, Z.Y.; Lieber, A.; Clowes, A.W. Membrane-type matrix metalloproteinase-1 and -3 activity in primate smooth muscle cells (2001), FASEB J., 15, 2010-2012.
[Toth 2002] Toth, M.; Hernandez-Barrantes, S.; Osenkowski, P.; Bernardo, M.M.; Gervasi, D.C.; Shimura, Y.; Meroueh, O.; Kotra, L.P.; Galvez, B.G.; Arroyo, A.G.; Mobashery, S.; Fridman, R. Complex pattern of membrane type 1 matrix metalloproteinase shedding: regulation by autocatalytic cell surface inactivation of active enzyme (2002), J. Biol. Chem., 277, 26340-26350.
[Uekita 2001] Uekita, T.; Itoh, Y.; Yana, I.; Ohno, H.; Seiki, M. Cytoplasmic tail-dependent internalization of membrane-type 1 matrix metalloproteinase is important for its invasion-promoting activity (2001), J. Cell Biol., 155, 1345-1356.
[Will 1996] Will, H.; Atkinson, S.J.; Butler, G.S.; Smith, B.; Murphy, G. The soluble catalytic domain of membrane type 1 matrix metalloproteinase cleaves the propeptide of progelatinase A and initiates autoproteolytic activation. Regulation by TIMP-2 and TIMP-3 (1996), J. Biol. Chem., 271, 17119-17123.
[Lee 2003] Lee, M.H.; Rapti, M.; Murphy, G. Unveiling the surface epitopes that render tissue inhibitor of metalloproteinase-1 inactive against membrane type 1-matrix metalloproteinase (2003), J. Biol. Chem., 278, 40224-40230.
[Rozanov 2003] Rozanov, D.V.; Strongin, A.Y. Membrane Type-1 Matrix metalloproteinase functions as a proprotein self-convertase (2003), J. Biol. Chem., 278, 8257-8260.
[Dong 2005] Dong, Z.; Bonfil, R.D.; Chinni, S.; Deng, X.; Trindade Filho, J.C.; Bernardo, M.; Vaishampayan, U.; Che, M.; Sloane, B.F.; Sheng, S.; Fridman, R.; Cher, M.L. Matrix metalloproteinase activity and osteoclasts in experimental prostate cancer bone metastasis tissue (2005), Am. J. Pathol., 166, 1173-1186.
[Hurst 2004] Hurst, D.R.; Schwartz, M.A.; Ghaffari, M.A.; Jin, Y.; Tschesche, H.; Fields, G.B.; Sang, Q.A. Catalytic- and ecto-domains of membrane type 1-matrix metalloproteinase have similar inhibition profiles but distinct endopeptidase activities (2004), Biochem. J., 377, 775-779.
[Toth 2005] Toth, M.; Osenkowski, P.; Hesek, D.; Brown, S.; Meroueh, S.; Sakr, W.; Mobashery, S.; Fridman, R. Cleavage at the stem region releases an active ectodomain of the membrane type 1 matrix metalloproteinase (2005), Biochem. J., 387, 497-506.
[Hurst 2005] Hurst, D.R.; Schwartz, M.A.; Jin, Y.; Ghaffari, M.A.; Kozarekar, P.; Cao, J.; Sang, Q.X. Inhibition of enzyme activity of and cell-mediated substrate cleavage by membrane type 1 matrix metalloproteinase by newly developed mercaptosulphide inhibitors (2005), Biochem. J., 392, 527-536.
[Minond 2004] Minond, D.; Lauer-Fields, J.L.; Nagase, H.; Fields, G.B. Matrix metalloproteinase triple-helical peptidase activities are differentially regulated by substrate stability (2004), Biochemistry, 43, 11474-11481.
[Takino 2004] Takino, T.; Miyamori, H.; Watanabe, Y.; Yoshioka, K.; Seiki, M.; Sato, H. Membrane type 1 matrix metalloproteinase regulates collagen-dependent mitogen-activated protein/extracellular signal-related kinase activation and cell migration (2004), Cancer Res., 64, 1044-1049.
[Nisato 2005] Nisato, R.E.; Hosseini, G.; Sirrenberg, C.; Butler, G.S.; Crabbe, T.; Docherty, A.J.; Wiesner, M.; Murphy, G.; Overall, C.M.; Goodman, S.L.; Pepper, M.S. Dissecting the role of matrix metalloproteinases (MMP) and integrin alpha(v)beta3 in angiogenesis in vitro: absence of hemopexin C domain bioactivity, but membrane-Type 1-MMP and alpha(v)beta3 are critical (2005), Cancer Res., 65, 9377-9387.
[Hasebe 2006] Hasebe, T.; Hartman, R.; Matsuda, H.; Shi, Y.B. Spatial and temporal expression profiles suggest the involvement of gelatinase A and membrane type 1 matrix metalloproteinase in amphibian metamorphosis (2006), Cell Tissue Res., 324, 105-116.
[Deschamps 2005] Deschamps, A.M.; Yarbrough, W.M.; Squires, C.E.; Allen, R.A.; McClister, D.M.; Dowdy, K.B.; McLean, J.E.; Mingoia, J.T.; Sample, J.A.; Mukherjee, R.; Spinale, F.G. Trafficking of the membrane type-1 matrix metalloproteinase in ischemia and reperfusion: relation to interstitial membrane type-1 matrix metalloproteinase activity (2005), Circulation, 111, 1166-1174.
[Rozanov 2005] Rozanov, D.V.; Golubkov, V.S.; Strongin, A.Y. Membrane type-1 matrix metalloproteinase (MT1-MMP) protects malignant cells from tumoricidal activity of re-engineered anthrax lethal toxin (2005), Int. J. Biochem. Cell Biol., 37, 142-154.
[Sounni 2004] Sounni, N.E.; Roghi, C.; Chabottaux, V.; Janssen, M.; Munaut, C.; Maquoi, E.; Galvez, B.G.; Gilles, C.; Frankenne, F.; Murphy, G.; Foidart, J.M.; Noel, A. Up-regulation of vascular endothelial growth factor-A by active membrane-type 1 matrix metalloproteinase through activation of Src-tyrosine kinases (2004), J. Biol. Chem., 279, 13564-13574.
[Cao 2004] Cao, J.; Kozarekar, P.; Pavlaki, M.; Chiarelli, C.; Bahou, W.F.; Zucker, S. Distinct roles for the catalytic and hemopexin domains of membrane type 1-matrix metalloproteinase in substrate degradation and cell migration (2004), J. Biol. Chem., 279, 14129-14139.
[Munshi 2004] Munshi, H.G.; Wu, Y.I.; Mukhopadhyay, S.; Ottaviano, A.J.; Sassano, A.; Koblinski, J.E.; Platanias, L.C.; Stack, M.S. Differential regulation of membrane type 1-matrix metalloproteinase activity by ERK 1/2- and p38 MAPK-modulated tissue inhibitor of metalloproteinases 2 expression controls transforming growth factor-beta1-induced pericellular collagenolysis (2004), J. Biol. Chem., 279, 39042-39050.
[Tam 2004] Tam, E.M.; Moore, T.R.; Butler, G.S.; Overall, C.M. Characterization of the distinct collagen binding, helicase and cleavage mechanisms of matrix metalloproteinase 2 and 14 (gelatinase A and MT1-MMP): the differential roles of the MMP hemopexin c domains and the MMP-2 fibronectin type II modules in collage (2004), J. Biol. Chem., 279, 43336-43344.
[Wu 2004] Wu, Y.I.; Munshi, H.G.; Sen, R.; Snipas, S.J.; Salvesen, G.S.; Fridman, R.; Stack, M.S. Glycosylation broadens the substrate profile of membrane type 1 matrix metalloproteinase (2004), J. Biol. Chem., 279, 8278-8289.
[Savinov 2005] Savinov, A.Y.; Rozanov, D.V.; Golubkov, V.S.; Wong, F.S.; Strongin, A.Y. Inhibition of membrane type-1 matrix metalloproteinase by cancer drugs interferes with the homing of diabetogenic T cells into the pancreas (2005), J. Biol. Chem., 280, 27755-27758.
[Mazzone 2004] Mazzone, M.; Baldassarre, M.; Beznoussenko, G.; Giacchetti, G.; Cao, J.; Zucker, S.; Luini, A.; Buccione, R. Intracellular processing and activation of membrane type 1 matrix metalloprotease depends on its partitioning into lipid domains (2004), J. Cell Sci., 117, 6275-6287.
[Hwang 2006] Hwang, H.J.; Park, H.J.; Chung, H.J.; Min, H.Y.; Park, E.J.; Hong, J.Y.; Lee, S.K. Inhibitory effects of caffeic acid phenethyl ester on cancer cell metastasis mediated by the down-regulation of matrix metalloproteinase expression in human HT1080 fibrosarcoma cells (2006), J. Nutr. Biochem., 17, 356-362.
[Manase 2006] Manase, K.; Endo, T.; Chida, M.; Nagasawa, K.; Honnma, H.; Yamazaki, K.; Kitajima, Y.; Goto, T.; Kanaya, M.; Hayashi, T.; Mitaka, T.; Saito, T. Coordinated elevation of membrane type 1-matrix metalloproteinase and matrix metalloproteinase-2 expression in rat uterus during postpartum involution (2006), Reprod. Biol. Endocrinol., 4, 32.
[Bai 2005] Bai, S.X.; Wang, Y.L.; Qin, L.; Xiao, Z.J.; Herva, R.; Piao, Y.S. Dynamic expression of matrix metalloproteinases (MMP-2, -9 and -14) and the tissue inhibitors of MMPs (TIMP-1, -2 and -3) at the implantation site during tubal pregnancy (2005), Reproduction, 129, 103-113.
[Deschamps 2008] Deschamps, A.M.; Zavadzkas, J.; Murphy, R.L.; Koval, C.N.; McLean, J.E.; Jeffords, L.; Saunders, S.M.; Sheats, N.J.; Stroud, R.E.; Spinale, F.G. Interruption of endothelin signaling modifies membrane type 1 matrix metalloproteinase activity during ischemia and reperfusion (2008), Am. J. Physiol. Heart Circ. Physiol., 294, H875-H883.
[Atkinson 2007] Atkinson, J.J.; Toennies, H.M.; Holmbeck, K.; Senior, R.M. Membrane type 1 matrix metalloproteinase is necessary for distal airway epithelial repair and keratinocyte growth factor receptor expression after acute injury (2007), Am. J. Physiol. Lung Cell Mol. Physiol., 293, L600-L610.
[Wu 2007] Wu, Y.I.; Munshi, H.G.; Snipas, S.J.; Salvesen, G.S.; Fridman, R.; Stack, M.S. Activation-coupled membrane-type 1 matrix metalloproteinase membrane trafficking (2007), Biochem. J., 407, 171-177.
[Lee 2007] Lee, H.; Sodek, K.L.; Hwang, Q.; Brown, T.J.; Ringuette, M.; Sodek, J. Phagocytosis of collagen by fibroblasts and invasive cancer cells is mediated by MT1-MMP (2007), Biochem. Soc. Trans., 35, 704-706.
[Kudo 2007] Kudo, T.; Takino, T.; Miyamori, H.; Thompson, E.W.; Sato, H. Substrate choice of membrane-type 1 matrix metalloproteinase is dictated by tissue inhibitor of metalloproteinase-2 levels (2007), Cancer Sci., 98, 563-568.
[Arroyo 2007] Arroyo, A.G.; Genis, L.; Gonzalo, P.; Matias-Roman, S.; Pollan, A.; Galvez, B.G. Matrix metalloproteinases: new routes to the use of MT1-MMP as a therapeutic target in angiogenesis-related disease (2007), Curr. Pharm. Des., 13, 1787-1802.
[Alvarado 2008] Alvarado, J.; del Castillo, J.R.; Thomas, L.E. Modulation of membrane type 1 matrix metalloproteinase by LPS and gamma interferon bound to extracellular matrix in intestinal crypt cells (2008), Cytokine, 41, 155-161.
[Coyle 2008] Coyle, R.C.; Latimer, A.; Jessen, J.R. Membrane-type 1 matrix metalloproteinase regulates cell migration during zebrafish gastrulation: Evidence for an interaction with non-canonical Wnt signaling (2008), Exp. Cell Res., 314, 2150-2162.
[Itoh 2006a] Itoh, Y. MT1-MMP: a key regulator of cell migration in tissue (2006), IUBMB Life, 58, 589-596.
[Egawa 2006] Egawa, N.; Koshikawa, N.; Tomari, T.; Nabeshima, K.; Isobe, T.; Seiki, M. Membrane type 1 matrix metalloproteinase (MT1-MMP/MMP-14) cleaves and releases a 22-kDa extracellular matrix metalloproteinase inducer (EMMPRIN) fragment from tumor cells (2006), J. Biol. Chem., 281, 37576-37585.
[Sithu 2007] Sithu, S.D.; English, W.R.; Olson, P.; Krubasik, D.; Baker, A.H.; Murphy, G.; D'Souza, S.E. Membrane-type 1-matrix metalloproteinase regulates intracellular adhesion molecule-1 (ICAM-1)-mediated monocyte transmigration (2007), J. Biol. Chem., 282, 25010-25019.
[Basile 2007] Basile, J.R.; Holmbeck, K.; Bugge, T.H.; Gutkind, J.S. MT1-MMP controls tumor-induced angiogenesis through the release of semaphorin 4D (2007), J. Biol. Chem., 282, 6899-6905.
[Currie 2007] Currie, J.C.; Fortier, S.; Sina, A.; Galipeau, J.; Cao, J.; Annabi, B. MT1-MMP down-regulates the glucose 6-phosphate transporter expression in marrow stromal cells: a molecular link between pro-MMP-2 activation, chemotaxis, and cell survival (2007), J. Biol. Chem., 282, 8142-8149.
[Cao 2008] Cao, J.; Chiarelli, C.; Richman, O.; Zarrabi, K.; Kozarekar, P.; Zucker, S. Membrane type 1 matrix metalloproteinase induces epithelial-to-mesenchymal transition in prostate cancer (2008), J. Biol. Chem., 283, 6232-6240.
[Gioia 2007] Gioia, M.; Monaco, S.; Fasciglione, G.F.; Coletti, A.; Modesti, A.; Marini, S.; Coletta, M. Characterization of the mechanisms by which gelatinase A, neutrophil collagenase, and membrane-type metalloproteinase MMP-14 recognize collagen I and enzymatically process the two alpha-chains (2007), J. Mol. Biol., 368, 1101-1113.
[Lee 2006] Lee, H.; Overall, C.M.; McCulloch, C.A.; Sodek, J. A critical role for the membrane-type 1 matrix metalloproteinase in collagen phagocytosis (2006), Mol. Biol. Cell, 17, 4812-4826.
[Itoh 2006b] Itoh, Y.; Ito, N.; Nagase, H.; Evans, R.D.; Bird, S.A.; Seiki, M. Cell surface collagenolysis requires homodimerization of the membrane-bound collagenase MT1-MMP (2006), Mol. Biol. Cell, 17, 5390-5399.
[Langlois 2007] Langlois, S.; Nyalendo, C.; Di Tomasso, G.; Labrecque, L.; Roghi, C.; Murphy, G.; Gingras, D.; Beliveau, R. Membrane-type 1 matrix metalloproteinase stimulates cell migration through epidermal growth factor receptor transactivation (2007), Mol. Cancer Res., 5, 569-583.
[Ip 2007] Ip, Y.C.; Cheung, S.T.; Fan, S.T. Atypical localization of membrane type 1-matrix metalloproteinase in the nucleus is associated with aggressive features of hepatocellular carcinoma (2007), Mol. Carcinog., 46, 225-230.
[Barbolina 2008] Barbolina, M.V.; Stack, M.S. Membrane type 1-matrix metalloproteinase: substrate diversity in pericellular proteolysis (2008), Semin. Cell Dev. Biol., 19, 24-33.
[Zhang 2006] Zhang, W.; Matrisian, L.M.; Holmbeck, K.; Vick, C.C.; Rosenthal, E.L. Fibroblast-derived MT1-MMP promotes tumor progression in vitro and in vivo (2006), BMC Cancer, 6, 52.
[Barbolina 2007] Barbolina, M.V.; Adley, B.P.; Ariztia, E.V.; Liu, Y.; Stack, M.S. Microenvironmental regulation of membrane type 1 matrix metalloproteinase activity in ovarian carcinoma cells via collagen-induced EGR1 expression (2007), J. Biol. Chem., 282, 4924-4931.
[Schram 2008] Schram, K.; Wong, M.M.; Palanivel, R.; No, E.K.; Dixon, I.M.; Sweeney, G. Increased expression and cell surface localization of MT1-MMP plays a role in stimulation of MMP-2 activity by leptin in neonatal rat cardiac myofibroblasts (2008), J. Mol. Cell. Cardiol., 44, 874-881.
[Prinzen 2009] Prinzen, C.; Truembach, D.; Wurst, W.; Endres, K.; Postina, R.; Fahrenholz, F. Differential gene expression in ADAM10 and mutant ADAM10 transgenic mice (2009), BMC Genomics, 10, 66.
[Devy 2009] Devy, L.; Huang, L.; Naa, L.; Yanamandra, N.; Pieters, H.; Frans, N.; Chang, E.; Tao, Q.; Vanhove, M.; Lejeune, A.; van Gool, R.; Sexton, D.J.; Kuang, G.; Rank, D.; Hogan, S.; Pazmany, C.; Ma, Y.L.; Schoonbroodt, S.; Nixon, A.E.; Ladner, R.C.; Hoet, R.; Henderikx, P.; Tenhoor, C.; Rabbani, S.A.; Valentino, M. Selective inhibition of matrix metalloproteinase-14 blocks tumor growth, invasion, and angiogenesis (2009), Cancer Res., 69, 1517-1526.
[Park 2008] Park, J.H.; Park, S.M.; Park, S.H.; Cho, K.H.; Lee, S.T. Cleavage and functional loss of human apolipoprotein E by digestion of matrix metalloproteinase-14 (2008), Proteomics, 8, 2926-2935.
[Kolodziej 2010] Kolodziej, S.A.; Hockerman, S.L.; Boehm, T.L.; Carroll, J.N.; DeCrescenzo, G.A.; McDonald, J.J.; Mischke, D.A.; Munie, G.E.; Fletcher, T.R.; Rico, J.G.; Stehle, N.W.; Swearingen, C.; Becker, D.P. Orally bioavailable dual MMP-1/MMP-14 sparing, MMP-13 selective alpha-sulfone hydroxamates (2010), Bioorg. Med. Chem. Lett., 20, 3557-3560.
[Sato 2010] Sato, H.; Takino, T. Coordinate action of membrane-type matrix metalloproteinase -1 (MT1-MMP) and MMP-2 enhances pericellular proteolysis and invasion (2010), Cancer Sci., 101, 843-847.
[Feng 2010] Feng, M.; Cai, X.J.; Zhang, W.; Liu, X.L.; Chen, L.; Zhang, Y.; Zhang, M.X.; Zhang, M. Interleukin-6 enhances matrix metalloproteinase-14 expression via the RAF-mitogen-activated protein kinase kinase-extracellular signal-regulated kinase 1/2-activator protein-1 pathway (2010), Clin. Exp. Pharmacol. Physiol., 37, 162-166.
[Sounni 2010] Sounni, N.E.; Dehne, K.; van Kempen, L.; Egeblad, M.; Affara, N.I.; Cuevas, I.; Wiesen, J.; Junankar, S.; Korets, L.; Lee, J.; Shen, J.; Morrison, C.J.; Overall, C.M.; Krane, S.M.; Werb, Z.; Boudreau, N.; Coussens, L.M. Stromal regulation of vessel stability by MMP14 and TGFbeta (2010), Dis. Model. Mech., 3, 317-332.
[Laudanski 2010] Laudanski, P.; Swiatecka, J.; Kozlowski, L.; Lesniewska, M.; Wojtukiewicz, M.; Wolczynski, S. Increased serum level of membrane type 1-matrix metalloproteinase (MT1-MMP/MMP-14) in patients with breast cancer (2010), Folia Histochem. Cytobiol., 48, 101-103.
[Niiya 2009] Niiya, D.; Egawa, N.; Sakamoto, T.; Kikkawa, Y.; Shinkawa, T.; Isobe, T.; Koshikawa, N.; Seiki, M. Identification and characterization of Lutheran blood group glycoprotein as a new substrate of membrane-type 1 matrix metalloproteinase 1 (MT1-MMP): a systemic whole cell analysis of MT1-MMP-associating proteins in A431 cells (2009), J. Biol. Chem., 284, 27360-27369.
[Gawden-Bone 2010] Gawden-Bone, C.; Zhou, Z.; King, E.; Prescott, A.; Watts, C.; Lucocq, J. Dendritic cell podosomes are protrusive and invade the extracellular matrix using metalloproteinase MMP-14 (2010), J. Cell Sci., 123, 1427-1437.
[Liu 2010] Liu, G.; Atteridge, C.L.; Wang, X.; Lundgren, A.D.; Wu, J.D. The membrane type matrix metalloproteinase MMP14 mediates constitutive shedding of MHC class I chain-related molecule A independent of A disintegrin and metalloproteinases (2010), J. Immunol., 184, 3346-3350.
[Kaner 2009] Kaner, R.J.; Santiago, F.; Crystal, R.G. Up-regulation of alveolar macrophage matrix metalloproteinases in HIV1(+) smokers with early emphysema (2009), J. Leukoc. Biol., 86, 913-922.
[Chiu 2009] Chiu, H.C.; Lu, Y.T.; Chin, Y.T.; Tu, H.P.; Chiang, C.Y.; Gau, C.H.; Nieh, S.; Fu, E. Cyclosporine A inhibits the expression of membrane type-I matrix metalloproteinase in gingiva (2009), J. Periodontal Res., 44, 338-347.
[Cuadrado 2009] Cuadrado, E.; Rosell, A.; Penalba, A.; Slevin, M.; Alvarez-Sabin, J.; Ortega-Aznar, A.; Montaner, J. Vascular MMP-9/TIMP-2 and neuronal MMP-10 up-regulation in human brain after stroke: a combined laser microdissection and protein array study (2009), J. Proteome Res., 8, 3191-3197.
[Crispi 2009] Crispi, S.; Calogero, R.A.; Santini, M.; Mellone, P.; Vincenzi, B.; Citro, G.; Vicidomini, G.; Fasano, S.; Meccariello, R.; Cobellis, G.; Menegozzo, S.; Pierantoni, R.; Facciolo, F.; Baldi, A.; Menegozzo, M. Global gene expression profiling of human pleural mesotheliomas: identification of matrix metalloproteinase 14 (MMP-14) as potential tumour target (2009), PLoS ONE, 4, e7016.
[Itoh 2001] Itoh, Y.; Takamura, A.; Ito, N.; Maru, Y.; Sato, H.; Suenaga, N.; Aoki, T.; Seiki, M. Homophilic complex formation of MT1-MMP facilitates proMMP-2 activation on the cell surface and promotes tumor cell invasion (2001), EMBO J., 20, 4782-4793.
[Gioia 2010] Gioia, M.; Fasciglione, G.F.; Monaco, S.; Iundusi, R.; Sbardella, D.; Marini, S.; Tarantino, U.; Coletta, M. pH dependence of the enzymatic processing of collagen I by MMP-1 (fibroblast collagenase), MMP-2 (gelatinase A), and MMP-14 ectodomain (2010), J. Biol. Inorg. Chem., 15, 1219-1232.
[Hawinkels 2010] Hawinkels, L.J.; Kuiper, P.; Wiercinska, E.; Verspaget, H.W.; Liu, Z.; Pardali, E.; Sier, C.F.; ten Dijke, P. Matrix metalloproteinase-14 (MT1-MMP)-mediated endoglin shedding inhibits tumor angiogenesis (2010), Cancer Res., 70, 4141-4150.
[Koshikawa 2010] Koshikawa, N.; Mizushima, H.; Minegishi, T.; Iwamoto, R.; Mekada, E.; Seiki, M. Membrane type 1-matrix metalloproteinase cleaves off the NH2-terminal portion of heparin-binding epidermal growth factor and converts it into a heparin-independent growth factor (2010), Cancer Res., 70, 6093-6103.
[Koshikawa 2011] Koshikawa, N.; Mizushima, H.; Minegishi, T.; Eguchi, F.; Yotsumoto, F.; Nabeshima, K.; Miyamoto, S.; Mekada, E.; Seiki, M. Proteolytic activation of heparin-binding EGF-like growth factor by membrane-type matrix metalloproteinase-1 in ovarian carcinoma cells (2011), Cancer Sci., 102, 111-116.
[Shields 2011] Shields, M.A.; Dangi-Garimella, S.; Krantz, S.B.; Bentrem, D.J.; Munshi, H.G. Pancreatic cancer cells respond to type I collagen by inducing Snail expression to promote membrane type 1 matrix metalloproteinase-dependent collagen invasion (2011), J. Biol. Chem., 286, 10495-10504.
[Eisenach 2012] Eisenach, P.A.; Correa de Sampaio, P.; Murphy, G.; Roghi, C. Membrane-type 1 matrix metalloproteinase (MT1-MMP) ubiquitination at K581 increases cellular invasion through type-I collagen (2012), J. Biol. Chem., 287, 11533-11545.
[Nguyen 2011] Nguyen, H.L.; Zucker, S.; Zarrabi, K.; Kadam, P.; Schmidt, C.; Cao, J. Oxidative stress and prostate cancer progression are elicited by membrane-type 1 matrix metalloproteinase (2011), Mol. Cancer Res., 9, 1305-1318.
[Cork 2012] Cork, S.M.; Kaur, B.; Devi, N.S.; Cooper, L.; Saltz, J.H.; Sandberg, E.M.; Kaluz, S.; Van Meir, E.G. A proprotein convertase/MMP-14 proteolytic cascade releases a novel 40 kDa vasculostatin from tumor suppressor BAI1 (2012), Oncogene, 31, 5144-5152.
[Ogata 2014] Ogata, H.; Decaneto, E.; Grossman, M.; Havenith, M.; Sagi, I.; Lubitz, W.; Knipp, M. Crystallization and preliminary X-ray crystallographic analysis of the catalytic domain of membrane type 1 matrix metalloproteinase (2014), Acta Crystallogr. Sect. F, 70, 232-235.
[Yang 2013] Yang, C.; Zhu, L.; Xu, X.; Ning, T.; Ye, J.; Liu, L. Membrane type 1 matrix metalloproteinase induces an epithelial to mesenchymal transition and cancer stem cell-like properties in SCC9 cells (2013), BMC Cancer, 13, 171.
[Domoto 2012] Domoto, T.; Takino, T.; Guo, L.; Sato, H. Cleavage of hepatocyte growth factor activator inhibitor-1 by membrane-type MMP-1 activates matriptase (2012), Cancer Sci., 103, 448-454.
[Guo 2012] Guo, L.; Takino, T.; Endo, Y.; Domoto, T.; Sato, H. Shedding of kidney injury molecule-1 by membrane-type 1 matrix metalloproteinase (2012), J. Biochem., 152, 425-432.
[Woskowicz 2013] Woskowicz, A.M.; Weaver, S.A.; Shitomi, Y.; Ito, N.; Itoh, Y. MT-LOOP-dependent localization of membrane type I matrix metalloproteinase (MT1-MMP) to the cell adhesion complexes promotes cancer cell invasion (2013), J. Biol. Chem., 288, 35126-35137.
[Birukawa 2014] Birukawa, N.; Murase, K.; Sato, Y.; Kosaka, A.; Yoneda, A.; Nishita, H.; Fujita, R.; Nishimura, M.; Ninomiya, T.; Kajiwara, K.; Miyazaki, M.; Nakashima, Y.; Ota, S.; Murakami, Y.; Tanaka, Y.; Minomi, K.; Tamura, Y.; Niitsu, Y. Activated hepatic stellate cells are dependent on self-collagen, cleaved by membrane type 1 matrix metalloproteinase for their growth (2014), J. Biol. Chem., 289, 20209-20221.
[Ma 2014] Ma, J.; Tang, X.; Wong, P.; Jacobs, B.; Borden, E.C.; Bedogni, B. Noncanonical activation of Notch1 protein by membrane type 1 matrix metalloproteinase (MT1-MMP) controls melanoma cell proliferation (2014), J. Biol. Chem., 289, 8442-8449.
[Nishihara 2015] Nishihara, T.; Remacle, A.; Angert, M.; Shubayev, I.; Shiryaev, S.; Liu, H.; Dolkas, J.; Chernov, A.; Strongin, A.; Shubayev, V. Matrix metalloproteinase-14 both sheds cell surface neuronal glial antigen 2 (NG2) proteoglycan on macrophages and governs the response to peripheral nerve injury (2015), J. Biol. Chem., 290, 3693-3707.
[Tassone 2015] Tassone, E.; Valacca, C.; Mignatti, P. Membrane-type 1 matrix metalloproteinase downregulates fibroblast growth factor-2 binding to the cell surface and intracellular signaling (2015), J. Cell. Physiol., 230, 366-377.
[Sathyamoorthy 2015] Sathyamoorthy, T.; Tezera, L.B.; Walker, N.F.; Brilha, S.; Saraiva, L.; Mauri, F.A.; Wilkinson, R.J.; Friedland, J.S.; Elkington, P.T. Membrane type 1 matrix metalloproteinase regulates monocyte migration and collagen destruction in tuberculosis (2015), J. Immunol., 195, 882-889.
[Gaublomme 2014] Gaublomme, D.; Buyens, T.; De Groef, L.; Stakenborg, M.; Janssens, E.; Ingvarsen, S.; Porse, A.; Behrendt, N.; Moons, L. Matrix metalloproteinase 2 and membrane type 1 matrix metalloproteinase co-regulate axonal outgrowth of mouse retinal ganglion cells (2014), J. Neurochem., 129, 966-979.
[Assent 2015] Assent, D.; Bourgot, I.; Hennuy, B.; Geurts, P.; Noël, A.; Foidart, J.; Maquoi, E. A Membrane-type-1 matrix metalloproteinase (MT1-MMP) - discoidin domain receptor 1 axis regulates collagen-induced apoptosis in breast cancer cells (2015), PLoS ONE, 10, e116006.
[Li 2019] Li, X.; Ma, Z.; Wang, H.; Ren, L.; Zhang, D.; Liang, W.; Zhang, G.; Zhang, J.; Yu, D.; Fang, X. Screening, identification, and characterization of an affinity peptide specific to MT1-MMP and its application in tumor imaging (2019), Bioconjug. Chem., 30, 1507-1517 .
[Cuffaro 2019] Cuffaro, D.; Nuti, E.; Gifford, V.; Ito, N.; Camodeca, C.; Tuccinardi, T.; Nencetti, S.; Orlandini, E.; Itoh, Y.; Rossello, A. Design, synthesis and biological evaluation of bifunctional inhibitors of membrane type 1 matrix metalloproteinase (MT1-MMP) (2019), Bioorg. Med. Chem., 27, 196-207 .
[Decaneto 2015] Decaneto, E.; Suladze, S.; Rosin, C.; Havenith, M.; Lubitz, W.; Winter, R. Pressure and temperature effects on the activity and structure of the catalytic domain of human MT1-MMP (2015), Biophys. J., 109, 2371-2381 .
[Pahwa 2019] Pahwa, S.; Bhowmick, M.; Amar, S.; Cao, J.; Strongin, A.Y.; Fridman, R.; Weiss, S.J.; Fields, G.B. Characterization and regulation of MT1-MMP cell surface-associated activity (2019), Chem. Biol. Drug Des., 93, 1251-1264 .
[Feinberg 2016] Feinberg, T.Y.; Rowe, R.G.; Saunders, T.L.; Weiss, S.J. Functional roles of MMP14 and MMP15 in early postnatal mammary gland development (2016), Development, 143, 3956-3968 .
[de Vos 2018] de Vos, I.J.; Tao, E.Y.; Ming Ong, S.L.; Goggi, J.L.; Scerri, T.; Wilson, G.R.; Low, C.G.M.; Wong, A.S.W.; Grussu, D.; Stegmann, A.P.A.; van Geel, M.; Janssen, R.; Amor, D.J.; Bahlo, M.; Dunn, N.R.; Carney, T.J.; Lockhart, P.J.; Coull, B.J.; van Steensel, M.A.M. Functional analysis of a hypomorphic allele shows that MMP14 catalytic activity is the prime determinant of the Winchester syndrome phenotype (2018), Hum. Mol. Genet., 27, 2775-2788 .
[Majali-Martinez 2017] Majali-Martinez, A.; Velicky, P.; Pollheimer, J.; Knoefler, M.; Yung, H.W.; Burton, G.J.; Tabrizi-Wizsy, N.G.; Lang, U.; Hiden, U.; Desoye, G.; Dieber-Rotheneder, M. Endothelin-1 down-regulates matrix metalloproteinase 14 and 15 expression in human first trimester trophoblasts via endothelin receptor type B (2017), Hum. Reprod., 32, 46-54 .
[Fan 2016] Fan, L.; Liu, L.; Zhu, C.; Zhu, Q.; Lu, S.; Liu, P. MT1-MMP inhibits the activity of Bst-2 via their cytoplasmic domains dependent interaction (2016), Int. J. Mol. Sci., 17, 818 .
[Overland 2015] Overland, A.C.; Insel, P.A. Heterotrimeric G proteins directly regulate MMP14/membrane type-1 matrix metalloprotease. A novel mechanism for GPCR-EGFR transactivation (2015), J. Biol. Chem., 290, 9941-9947 .
[Majkowska 2017] Majkowska, I.; Shitomi, Y.; Ito, N.; Gray, N.S.; Itoh, Y. Discoidin domain receptor 2 mediates collagen-induced activation of membrane-type 1 matrix metalloproteinase in human fibroblasts (2017), J. Biol. Chem., 292, 6633-6643 .
[Sakr 2018] Sakr, M.; Li, X.-Y.; Sabeh, F.; Feinberg, T.Y.; Tesmer, J.J.G.; Tang, Y.; Weiss, S.J. Tracking the Cartoon mouse phenotype hemopexin domain-dependent regulation of MT1-MMP pericellular collagenolytic activity (2018), J. Biol. Chem., 293, 8113-8127 .
[Ikonomidis 2017] Ikonomidis, J.S.; Nadeau, E.K.; Akerman, A.W.; Stroud, R.E ; Mukherjee, R.; Jones, J.A. Regulation of membrane type-1 matrix metalloproteinase activity and intracellular localization in clinical thoracic aortic aneurysms (2017), J. Thorac. Cardiovasc. Surg., 153, 537-546 .
[Butler 2017] Butler, G.S.; Connor, A.R.; Sounni, N. E.; Eckhard, U.; Morrison, C.J.; Noel, A.; Overall, C.M. Degradomic and yeast 2-hybrid inactive catalytic domain substrate trapping identifies new membrane-type 1 matrix metalloproteinase (MMP14) substrates CCN3 (Nov) and CCN5 (WISP2) (2017), Matrix Biol., 59, 23-38 .
[Decaneto 2017] Decaneto, E.; Vasilevskaya, T.; Kutin, Y.; Ogata, H.; Grossman, M.; Sagi, I.; Havenith, M.; Lubitz, W.; Thiel, W.; Cox, N. Solvent water interactions within the active site of the membrane type I matrix metalloproteinase (2017), Phys. Chem. Chem. Phys., 19, 30316-30331 .
[Cerofolini 2016] Cerofolini, L.; Amar, S.; Lauer, J.L.; Martelli, T.; Fragai, M.; Luchinat, C.; Fields, G.B. Bilayer membrane modulation of membrane type 1 matrix metalloproteinase (MT1-MMP) structure and proteolytic activity (2016), Sci. Rep., 6, 29511 .
[Naseh 2016] Naseh, G.; Mohammadifard, M.; Mohammadifard, M. Upregulation of cyclin-dependent kinase 7 and matrix metalloproteinase-14 expression contribute to metastatic properties of gastric cancer (2016), IUBMB Life, 68, 799-805 .